Pathway: molybdopterin biosynthesis
Organism: Xanthomonas campestris pv. campestris (strain ATCC 33913 / DSM 3586 / NCPPB 528 / LMG 568 / P 25)

Class: Cofactor biosynthesis

Member: GTP 3',8-cyclase, gene moaA (XCC0995), UniProt Q8PBX1, EC 4.1.99.22
  GTP + AH2 + S-adenosyl-L-methionine = (8S)-3',8-cyclo-7,8-dihydroguanosine 5'-triphosphate + 5'-deoxyadenosine + L-methionine + A + H(+) [RHEA:49576]
  Cofactors: [4Fe-4S] cluster
  Function: Catalyzes the cyclization of GTP to (8S)-3',8-cyclo-7,8-dihydroguanosine 5'-triphosphate.
  Evidence for the pathway: by sequence model
Member: Cyclic pyranopterin monophosphate synthase, gene moaC (XCC0997), UniProt Q8PBW9, EC 4.6.1.17
  (8S)-3',8-cyclo-7,8-dihydroguanosine 5'-triphosphate = cyclic pyranopterin phosphate + diphosphate [RHEA:49580]
  Evidence for the pathway: by sequence model
